Reaction: water (CHEBI:15377) + poly[(GA)] (CHEBI:137464) => GMP 3'-end residue (CHEBI:53114) + AMP 5'-end residue (CHEBI:53098) + hydron (CHEBI:15378)

Catalytic residues:
- Glu123 (Glu96 in PDB 1de3 chain A, CATH 3.10.450.30): increase nucleophilicity, promote heterolysis, proton acceptor, proton donor
- His77 (His50 in PDB 1de3 chain A, CATH 3.10.450.30): electrostatic stabiliser
- His164 (His137 in PDB 1de3 chain A, CATH 3.10.450.30): increase nucleophilicity, promote heterolysis, proton acceptor, proton donor

Mechanism proposal 1 (rating 3 of 3): Alpha-sarcin is a cyclizing RNAse. Deprotonation of the 2' OH group by Glu 96 allows this group to attack the 3' phosphate. The 5' oxygen of the departing nucleotide is protonated by His 137. Subsequent hydrolysis of the produced 2',3'-cyclic phosphate completes the reaction to give the corresponding 3'-mononucleotide.
Step 1. Glu96 deprotonates the 2' hydroxyl group this promotes its nucleophilic attack on the phosphate group forming a cyclic intermediate. His137 protonates the the 5' hydroxyl leaving group promoting the cleavage.This SN2 reaction proceeds via a penta-coordinate transition state stabilized by His50.
Step 2. His137 now acting as a base deprotonates a water molecule allowing it to perform a nucleophillic attack on the phosphate group. This leads to the cleavage of the 2' hydroxyl- phosphate bond upon protonation by Glu96.
Chemical components: cyclisation, overall product formed, bimolecular nucleophilic substitution, native state of enzyme regenerated, decyclisation, overall reactant used, proton transfer, intramolecular nucleophilic substitution
References: (PMID:10591106); (PMID:10843858); (PMID:9580156); (PMID:8980143)

The enzyme is rRNA endonuclease (EC 3.1.27.10), M-CSA entry 832. Reference protein: sar (P00655) of Aspergillus giganteus.
Alpha-sarcin is an extracellular cytotoxic protein produced by the mold Aspergillus giganteus. It is a specific ribonuclease which inhibits protein synthesis by cleaving a specific phosphodiester bond in the highly conserved sarcin-ricin loop of the 28S rRNA. The enzyme is a member of a distinctive family of fungal ribonucleases known as ribotoxins, which are produced by different Aspergillus species. The ribotoxins show high sequence homology to each other and are also related to the RNAse T1 subfamily of microbial ribonucleases.
